TTC27
Organism: Homo sapiens
Identifier: Q6P3X3
Protein name: Tetratricopeptide repeat protein 27

Regulation collected from pathway and interaction resources:
ACVR1 (Activin receptor type-1) acts on TTC27 [HPRD, PhosphoPoint; PMID 15761153]
BMPR1B (Bone morphogenetic protein receptor type-1B) acts on TTC27 [HPRD, PhosphoPoint; PMID 15761153]
TGFBR1 (TGF-beta receptor type-1) acts on TTC27 [HPRD, PhosphoPoint; PMID 15761153]

Intercellular roles and location: intracellular